Organism: Mus musculus
Source: PhosphoSitePlus kinase-substrate dataset
Notation: residue and position, then seven residues on each side, with modifiable residues in lower case

Substrates (2):
- Yap1 (yes-associated protein 1): S112 PQHVRAHssPAsLQL (in vivo); S94 KsHsRQAstDAGtAG (in vivo)
- Ptpre (protein tyrosine phosphatase receptor type E): Y695 FIDIFSDyANFK___ (in vivo, rat kinase)

Kinase: Erbb2 (erb-b2 receptor tyrosine kinase 2)
